Reaction: a procollagen without the C-terminal domain (MNXM1096829) + a C-terminal domain of procollagen (MNXM16428) = a procollagen (MNXM21205) + H2O (WATER)
Not balanced or not checked.
Compounds:
- a procollagen without the C-terminal domain (MNXM1096829; metacycM:Procollagen-no-C-terminus)
- a C-terminal domain of procollagen (MNXM16428; metacycM:C-terminal-propeptides-of-procollagen)
- a procollagen (MNXM21205; metacycM:Procollagens)
- H2O (WATER; mnx:WATER), H2O, charge 0, SMILES [H]O[H]

The same reaction in each source database:
- MetaCyc: a procollagen + H2O => a procollagen without the C-terminal domain + a C-terminal domain of procollagen

Names: procollagen C-endopeptidase
EC numbers: 3.4.24.19 (procollagen C-endopeptidase)
Source identifiers: MetaCyc 3.4.24.19-RXN
MetaNetX MNXR115532
